One subsystem of iCBG21FR (BioModels MODEL2102050001), a genome-scale metabolic model of Corynebacterium glutamicum ATCC 13032: 70 reactions and 79 genes.

1. 3-oxoadipyl-CoA thiolase, EC 2.3.1.174, 2.3.1.16
   3-Oxoadipyl-CoA + Coenzyme A → Succinyl-CoA + Acetyl-CoA  (cytosol)
   Genes: lcl_NC_006958_1_prot_WP_003859251_1_2275

2. Acetyl-CoA C-acetyltransferase, EC 2.3.1.9
   2 Acetyl-CoA ⇌ Coenzyme A + Acetoacetyl-CoA  (cytosol)
   Genes: lcl_NC_006958_1_prot_WP_003859251_1_2275

3. Acetyl-CoA C-acyltransferase (butanoyl-CoA) (r), EC 2.3.1.16, 2.3.1.9
   Butanoyl-CoA + Acetyl-CoA ⇌ Coenzyme A + 3-Oxohexanoyl-CoA  (cytosol)
   Genes: lcl_NC_006958_1_prot_WP_003859251_1_2275

4. Acetyl-CoA carboxylase, EC 6.4.1.2
   ATP + Bicarbonate + Acetyl-CoA → Phosphate + Malonyl-CoA + H+ + ADP  (cytosol)
   Genes: lcl_NC_006958_1_prot_WP_003863615_1_684 or (lcl_NC_006958_1_prot_WP_003863615_1_684 and lcl_NC_006958_1_prot_WP_011013915_1_808)

5. Citrate synthase, EC 2.3.3.16, 2.3.3.1, 2.3.3.3
   Acetyl-CoA + H2O + Oxaloacetate → H+ + Citrate + Coenzyme A  (cytosol)
   Genes: lcl_NC_006958_1_prot_WP_011013823_1_673 or lcl_NC_006958_1_prot_WP_011013914_1_806

6. Malate synthase, EC 2.3.3.9
   Acetyl-CoA + Glyoxylate + H2O → H+ + L-Malate + Coenzyme A  (cytosol)
   Genes: lcl_NC_006958_1_prot_WP_011015044_1_2212

7. (S)-Malate:(acceptor) oxidoreductase, EC 1.1.5.4
   L-Malate + Flavin adenine dinucleotide oxidized → Oxaloacetate + Flavin adenine dinucleotide reduced  (cytosol)
   Genes: lcl_NC_006958_1_prot_WP_011014814_1_1899

8. Malate dehydrogenase, EC 1.1.1.299, 1.1.1.37
   L-Malate + Nicotinamide adenine dinucleotide ⇌ Nicotinamide adenine dinucleotide - reduced + Oxaloacetate + H+  (cytosol)
   Genes: lcl_NC_006958_1_prot_WP_011013798_1_638 or lcl_NC_006958_1_prot_WP_011015079_1_2263

9. Fumarase, EC 4.2.1.2
   H2O + Fumarate ⇌ L-Malate  (cytosol)
   Genes: lcl_NC_006958_1_prot_WP_003856814_1_978

10. Malate dehydrogenase (menaquinone 8 as acceptor)
   Menaquinone 8 + L-Malate → Menaquinol 8 + Oxaloacetate  (cytosol)
   Genes: lcl_NC_006958_1_prot_WP_011014814_1_1899

11. Phosphotransacetylase, EC 2.3.1.8
   Acetyl-CoA + Phosphate ⇌ Coenzyme A + Acetyl phosphate  (cytosol)
   Genes: lcl_NC_006958_1_prot_WP_011015350_1_2628

12. Acetate kinase, EC 2.7.2.15, 2.7.2.1
   ATP + Acetate ⇌ ADP + Acetyl phosphate  (cytosol)
   Genes: lcl_NC_006958_1_prot_WP_003853648_1_2634 or lcl_NC_006958_1_prot_WP_003862874_1_2627

13. Serine O-acetyltransferase, EC 2.3.1.30
   L-Serine + Acetyl-CoA ⇌ O-Acetyl-L-serine + Coenzyme A  (cytosol)
   Genes: lcl_NC_006958_1_prot_WP_006286028_1_2442

14. Cysteine synthase  Thiosulfate, EC 4.2.99.8, 2.5.1.47, 2.5.1.49
   Thiosulfate + Reduced thioredoxin + O-Acetyl-L-serine ⇌ Oxidized thioredoxin + L-Cysteine + Acetate + H+ + Sulfite  (cytosol)
   Genes: lcl_NC_006958_1_prot_WP_011265967_1_2441

15. Succinyl-CoA:acetate CoA transferase, EC 2.8.3.18
   Acetate + Succinyl-CoA ⇌ Acetyl-CoA + Succinate  (cytosol)
   Genes: lcl_NC_006958_1_prot_WP_011015219_1_2448

16. Fumarate reductase / succinate dehydrogenase (irreversible) (periplasmic, membrane potential dissipating)
   Menaquinone 8 [cytosol] + 2 H+ [periplasm] + Succinate [cytosol] → Menaquinol 8 [cytosol] + Fumarate [cytosol] + 2 H+ [cytosol]
   Genes: lcl_NC_006958_1_prot_WP_003855465_1_361 and lcl_NC_006958_1_prot_WP_011013606_1_362 and lcl_NC_006958_1_prot_WP_011013607_1_363

17. Propanoyl-CoA: succinate CoA-transferase, EC 2.8.3.1
   Propanoyl-CoA + Succinate → Propionate (n-C3:0) + Succinyl-CoA  (cytosol)
   Genes: lcl_NC_006958_1_prot_WP_011015219_1_2448

18. Methylmalonyl-CoA mutase, EC 5.4.99.2
   Succinyl-CoA → (R)-Methylmalonyl-CoA  (cytosol)
   Genes: lcl_NC_006958_1_prot_WP_011014427_1_1488 and lcl_NC_006958_1_prot_WP_011014428_1_1489

19. Methylmalonyl-CoA epimerase, EC 5.1.99.1
   (R)-Methylmalonyl-CoA ⇌ (S)-Methylmalonyl-CoA  (cytosol)
   Genes: lcl_NC_006958_1_prot_WP_011014207_1_1181

20. Succinyl-CoA synthetase (ADP-forming), EC 6.2.1.5
   ATP + Coenzyme A + Succinate ⇌ Succinyl-CoA + ADP + Phosphate  (cytosol)
   Genes: lcl_NC_006958_1_prot_WP_003863158_1_2444 and lcl_NC_006958_1_prot_WP_011265968_1_2445

21. Cysteine synthase, EC 2.5.1.47, 2.5.1.65
   Hydrogen sulfide + O-Acetyl-L-serine → L-Cysteine + Acetate + H+  (cytosol)
   Genes: lcl_NC_006958_1_prot_WP_011265967_1_2441

22. Cysteine synthase, EC 2.5.1.47, 2.5.1.65
   Hydrogen sulfide + O-Acetyl-L-serine → L-Cysteine + Acetate + H+  (cytosol)
   Genes: lcl_NC_006958_1_prot_WP_011265967_1_2441

23. O-acetyl-L-serine sulfhydrylase, EC 2.5.1.47
   O-Acetyl-L-serine + Thiosulfate → S-Sulfo-L-cysteine + Acetate  (cytosol)
   Genes: lcl_NC_006958_1_prot_WP_011265967_1_2441

24. Oxoglutarate dehydrogenase (dihydrolipoamide S-succinyltransferase), EC 2.3.1.61
   S Succinyldihydrolipoamide + Coenzyme A → Dihydrolipoamide + Succinyl-CoA  (cytosol)
   Genes: lcl_NC_006958_1_prot_WP_011014958_1_2098

25. Pyruvate dehydrogenase (dihydrolipoamide dehydrogenase) reversible, EC 1.8.1.4, 1.8.1.-
   Nicotinamide adenine dinucleotide + Dihydrolipoamide → Nicotinamide adenine dinucleotide - reduced + Lipoamide + H+  (cytosol)
   Genes: lcl_NC_006958_1_prot_WP_011013602_1_357 or lcl_NC_006958_1_prot_WP_011013815_1_665

26. Pyruvate dehydrogenase (lipoamide), EC 1.2.4.1
   Pyruvate + Lipoamide + H+ → CO2 + S-Acetyldihydrolipoamide  (cytosol)
   Genes: lcl_NC_006958_1_prot_WP_011013602_1_357

27. Enolase, EC 4.2.1.11
   D-Glycerate 2-phosphate ⇌ H2O + Phosphoenolpyruvate  (cytosol)
   Genes: lcl_NC_006958_1_prot_WP_003856756_1_947

28. Phosphoenolpyruvate carboxylase, EC 4.1.1.31
   H2O + CO2 + Phosphoenolpyruvate → Oxaloacetate + H+ + Phosphate  (cytosol)
   Genes: lcl_NC_006958_1_prot_WP_011014465_1_1540

29. Pyruvate kinase, EC 2.7.1.40
   Phosphoenolpyruvate + ADP + H+ → ATP + Pyruvate  (cytosol)
   Genes: lcl_NC_006958_1_prot_WP_011014873_1_1981 or lcl_NC_006958_1_prot_WP_011015482_1_2779

30. 2-aceto-2-hydroxybutanoate synthase, EC 2.2.1.6
   Pyruvate + H+ + 2-Oxobutanoate → (S)-2-Aceto-2-hydroxybutanoate + CO2  (cytosol)
   Genes: lcl_NC_006958_1_prot_WP_011013388_1_98

31. Acetolactate synthase, EC 2.2.1.6
   2 Pyruvate + H+ → CO2 + (S)-2-Acetolactate  (cytosol)
   Genes: lcl_NC_006958_1_prot_WP_006286979_1_1235 or lcl_NC_006958_1_prot_WP_011013388_1_98 or (lcl_NC_006958_1_prot_WP_006286979_1_1235 and lcl_NC_006958_1_prot_WP_011014246_1_1234)

32. Pyruvate carboxylase, EC 6.4.1.1
   Pyruvate + ATP + Bicarbonate → Phosphate + Oxaloacetate + H+ + ADP  (cytosol)
   Genes: lcl_NC_006958_1_prot_WP_011013816_1_666 or lcl_NC_006958_1_prot_WP_011014744_1_1804

33. Pyruvate dehydrogenase, EC 1.2.1.51, 1.8.1.4, 1.2.4.1, 1.2.1.-, 2.3.1.12
   Pyruvate + Nicotinamide adenine dinucleotide + Coenzyme A → Nicotinamide adenine dinucleotide - reduced + Acetyl-CoA + CO2  (cytosol)
   Genes: lcl_NC_006958_1_prot_WP_042383473_1_2879 or (lcl_NC_006958_1_prot_WP_011014958_1_2098 and lcl_NC_006958_1_prot_WP_011014985_1_2132) or (lcl_NC_006958_1_prot_WP_011013602_1_357 and lcl_NC_006958_1_prot_WP_011014958_1_2098 and lcl_NC_006958_1_prot_WP_011014985_1_2132)

34. Fructose-bisphosphate aldolase, EC 4.1.2.13
   D-Fructose 1,6-bisphosphate ⇌ Glyceraldehyde 3-phosphate + Dihydroxyacetone phosphate  (cytosol)
   Genes: lcl_NC_006958_1_prot_WP_011015363_1_2644

35. Triose-phosphate isomerase, EC 5.3.1.1
   Dihydroxyacetone phosphate ⇌ Glyceraldehyde 3-phosphate  (cytosol)
   Genes: lcl_NC_006958_1_prot_WP_011014466_1_1541

36. Glyceraldehyde-3-phosphate dehydrogenase, EC 1.2.1.59, 1.2.1.12
   Glyceraldehyde 3-phosphate + Nicotinamide adenine dinucleotide + Phosphate ⇌ Nicotinamide adenine dinucleotide - reduced + H+ + 3-Phospho-D-glyceroyl phosphate  (cytosol)
   Genes: lcl_NC_006958_1_prot_2828 or lcl_NC_006958_1_prot_WP_003862250_1_1543 or lcl_NC_006958_1_prot_WP_011013988_1_910

37. Phosphoglycerate kinase, EC 2.7.2.3
   ATP + 3-Phospho-D-glycerate ⇌ ADP + 3-Phospho-D-glyceroyl phosphate  (cytosol)
   Genes: lcl_NC_006958_1_prot_WP_003862252_1_1542

38. Transaldolase, EC 2.2.1.2
   Glyceraldehyde 3-phosphate + Sedoheptulose 7-phosphate ⇌ D-Fructose 6-phosphate + D-Erythrose 4-phosphate  (cytosol)
   Genes: lcl_NC_006958_1_prot_WP_003856053_1_1530

39. Glucose-6-phosphate isomerase, EC 5.3.1.9
   D-Glucose 6-phosphate ⇌ D-Fructose 6-phosphate  (cytosol)
   Genes: lcl_NC_006958_1_prot_WP_011013928_1_827

40. Fructose-bisphosphatase, EC 3.1.3.11
   H2O + D-Fructose 1,6-bisphosphate → D-Fructose 6-phosphate + Phosphate  (cytosol)
   Genes: lcl_NC_006958_1_prot_WP_003856830_1_987 or lcl_NC_006958_1_prot_WP_011013898_1_776

41. Gluconokinase, EC 2.7.1.12
   ATP + D-Gluconate → 6-Phospho-D-gluconate + H+ + ADP  (cytosol)
   Genes: lcl_NC_006958_1_prot_WP_011015160_1_2364 or lcl_NC_006958_1_prot_WP_011015563_1_2876

42. Phosphogluconate dehydrogenase, EC 1.1.1.351, 1.1.1.44
   6-Phospho-D-gluconate + Nicotinamide adenine dinucleotide phosphate → D-Ribulose 5-phosphate + CO2 + Nicotinamide adenine dinucleotide phosphate - reduced  (cytosol)
   Genes: lcl_NC_006958_1_prot_WP_003863756_1_1411

43. Ribulose 5-phosphate 3-epimerase, EC 5.1.3.1
   D-Ribulose 5-phosphate ⇌ D-Xylulose 5-phosphate  (cytosol)
   Genes: lcl_NC_006958_1_prot_WP_011014472_1_1553

44. Ribose-5-phosphate isomerase, EC 5.3.1.6
   Alpha-D-Ribose 5-phosphate ⇌ D-Ribulose 5-phosphate  (cytosol)
   Genes: lcl_NC_006958_1_prot_WP_003859211_1_2302

45. Isocitrate dehydrogenase (NADP), EC 1.1.1.42
   Isocitrate + Nicotinamide adenine dinucleotide phosphate ⇌ 2-Oxoglutarate + Nicotinamide adenine dinucleotide phosphate - reduced + CO2  (cytosol)
   Genes: lcl_NC_006958_1_prot_WP_011013800_1_641

46. Isocitrate lyase, EC 4.1.3.1
   Isocitrate → Glyoxylate + Succinate  (cytosol)
   Genes: lcl_NC_006958_1_prot_WP_003859378_1_2213

47. Methylmalonate-semialdehyde dehydrogenase (propanol), EC 1.2.1.87
   Coenzyme A + Nicotinamide adenine dinucleotide + Propanal ⇌ Nicotinamide adenine dinucleotide - reduced + Propanoyl-CoA + H+  (cytosol)
   Genes: lcl_NC_006958_1_prot_WP_011013433_1_159

48. Propionyl-CoA carboxylase, EC 6.4.1.3
   Propanoyl-CoA + ATP + Bicarbonate → H+ + ADP + (S)-Methylmalonyl-CoA + Phosphate  (cytosol)
   Genes: lcl_NC_006958_1_prot_WP_011013826_1_677

49. Phosphate acetyltransferase, EC 2.3.1.8, 2.3.1.222
   Propanoyl-CoA + Phosphate → Propanoyl phosphate + Coenzyme A  (cytosol)
   Genes: lcl_NC_006958_1_prot_WP_011015350_1_2628

50. Methylmalonate-semialdehyde dehydrogenase (malonic semialdehyde), EC 1.2.1.27, 1.2.1.-, 1.2.1.18
   Nicotinamide adenine dinucleotide + Malonate semialdehyde + Coenzyme A → Nicotinamide adenine dinucleotide - reduced + CO2 + Acetyl-CoA  (cytosol)
   Genes: lcl_NC_006958_1_prot_WP_011013433_1_159

51. Phosphoglycerate mutase, EC 5.4.2.11, 5.4.2.12, 5.4.2.1
   D-Glycerate 2-phosphate ⇌ 3-Phospho-D-glycerate  (cytosol)
   Genes: lcl_NC_006958_1_prot_WP_003855496_1_392 or lcl_NC_006958_1_prot_WP_003859605_1_2123 or lcl_NC_006958_1_prot_WP_011013662_1_443

52. Phosphoglycerate dehydrogenase, EC 1.1.1.95
   Nicotinamide adenine dinucleotide + 3-Phospho-D-glycerate → Nicotinamide adenine dinucleotide - reduced + 3-Phosphohydroxypyruvate + H+  (cytosol)
   Genes: lcl_NC_006958_1_prot_WP_003854094_1_1246

53. Phosphoserine transaminase, EC 2.6.1.52
   L-Glutamate + 3-Phosphohydroxypyruvate → 2-Oxoglutarate + O-Phospho-L-serine  (cytosol)
   Genes: lcl_NC_006958_1_prot_WP_011013913_1_805

54. Phosphoserine phosphatase (L-serine), EC 3.1.3.3
   O-Phospho-L-serine + H2O → L-Serine + Phosphate  (cytosol)
   Genes: lcl_NC_006958_1_prot_WP_003855543_1_403 or lcl_NC_006958_1_prot_WP_003856097_1_1504 or lcl_NC_006958_1_prot_WP_003860289_1_2402

55. Glycine hydroxymethyltransferase, reversible, EC 2.1.2.1
   5,6,7,8-Tetrahydrofolate + L-Serine ⇌ 5,10-Methylenetetrahydrofolate + Glycine + H2O  (cytosol)
   Genes: lcl_NC_006958_1_prot_WP_003856790_1_966

56. Methylenetetrahydrofolate dehydrogenase (NADP), EC 1.5.1.5
   5,10-Methylenetetrahydrofolate + Nicotinamide adenine dinucleotide phosphate ⇌ 5,10-Methenyltetrahydrofolate + Nicotinamide adenine dinucleotide phosphate - reduced  (cytosol)
   Genes: lcl_NC_006958_1_prot_WP_003860764_1_626

57. Methenyltetrahydrofolate cyclohydrolase, EC 1.5.1.15, 3.5.4.9
   H2O + 5,10-Methenyltetrahydrofolate ⇌ H+ + 10-Formyltetrahydrofolate  (cytosol)
   Genes: lcl_NC_006958_1_prot_WP_003860764_1_626

58. Methylenetetrahydrofolate dehydrogenase  NAD, EC 1.5.1.15
   5,10-Methylenetetrahydrofolate + Nicotinamide adenine dinucleotide → Nicotinamide adenine dinucleotide - reduced + 5,10-Methenyltetrahydrofolate  (cytosol)
   Genes: lcl_NC_006958_1_prot_WP_003860764_1_626 or lcl_NC_006958_1_prot_WP_011013562_1_317

59. 5,10-methylenetetrahydrofolate reductase (NADH), EC 1.5.1.20
   Nicotinamide adenine dinucleotide - reduced + 5,10-Methylenetetrahydrofolate + 2 H+ → 5-Methyltetrahydrofolate + Nicotinamide adenine dinucleotide  (cytosol)
   Genes: lcl_NC_006958_1_prot_WP_011014930_1_2064

60. 5,10-methylenetetrahydrofolate reductase (NADH), EC 1.5.1.20
   Nicotinamide adenine dinucleotide - reduced + 5,10-Methylenetetrahydrofolate + 2 H+ → 5-Methyltetrahydrofolate + Nicotinamide adenine dinucleotide  (cytosol)
   Genes: lcl_NC_006958_1_prot_WP_011014930_1_2064

61. 5 10 methylenetetrahydrofolatereductase  NADPH, EC 1.5.1.20
   2 H+ + 5,10-Methylenetetrahydrofolate + Nicotinamide adenine dinucleotide phosphate - reduced → Nicotinamide adenine dinucleotide phosphate + 5-Methyltetrahydrofolate  (cytosol)
   Genes: lcl_NC_006958_1_prot_WP_011014930_1_2064

62. L-serine deaminase, EC 4.3.1.17, 4.3.1.19, 4.3.1.15
   L-Serine → Pyruvate + Ammonium  (cytosol)
   Genes: lcl_NC_006958_1_prot_WP_011014022_1_951 or lcl_NC_006958_1_prot_WP_011014507_1_1599

63. Phenylphosphate synthase, EC 2.7.9.-
   ATP + Phenol + H2O → AMP + Phosphate + Phenylphosphate + 2 H+  (cytosol)
   Genes: lcl_NC_006958_1_prot_WP_011013724_1_532 and lcl_NC_006958_1_prot_WP_011013725_1_533

64. Phosphoribosylpyrophosphate synthetase, EC 2.7.6.1
   ATP + Alpha-D-Ribose 5-phosphate ⇌ 5-Phospho-alpha-D-ribose 1-diphosphate + AMP + H+  (cytosol)
   Genes: lcl_NC_006958_1_prot_WP_003860060_1_916

65. D-serine deaminase, EC 4.3.1.18
   D-Serine → Pyruvate + Ammonium  (cytosol)
   Genes: lcl_NC_006958_1_prot_WP_011014507_1_1599

66. L-threonine deaminase, EC 4.3.1.19
   L-Threonine → Ammonium + 2-Oxobutanoate  (cytosol)
   Genes: lcl_NC_006958_1_prot_WP_003862033_1_2019 or lcl_NC_006958_1_prot_WP_011014022_1_951 or lcl_NC_006958_1_prot_WP_011014507_1_1599

67. Glucose 6-phosphate dehydrogenase, EC 1.1.1.363, 1.1.1.49
   D-Glucose 6-phosphate + Nicotinamide adenine dinucleotide phosphate ⇌ 6-phospho-D-glucono-1,5-lactone + H+ + Nicotinamide adenine dinucleotide phosphate - reduced  (cytosol)
   Genes: lcl_NC_006958_1_prot_WP_011014457_1_1531

68. 6-phosphogluconolactonase, EC 3.1.1.31
   6-phospho-D-glucono-1,5-lactone + H2O → 6-Phospho-D-gluconate + H+  (cytosol)
   Genes: lcl_NC_006958_1_prot_WP_003862263_1_1533

69. Hexokinase (D-glucose:ATP), EC 2.7.1.1, 2.7.1.2
   ATP + D-Glucose → H+ + ADP + D-Glucose 6-phosphate  (cytosol)
   Genes: lcl_NC_006958_1_prot_WP_011014942_1_2078

70. PPGKr
   D-Glucose 6-phosphate + H2O → D-Glucose + Phosphate  (cytosol)
   Genes: lcl_NC_006958_1_prot_WP_011014747_1_1809

Subsystem: G cgb01200